Organism: Coccidioides immitis (strain RS) (Valley fever fungus)

Member: Molybdopterin synthase catalytic subunit, gene cnxH, UniProt Q1DQS9, EC 2.8.1.12
  2 [molybdopterin-synthase sulfur-carrier protein]-C-terminal-Gly-aminoethanethioate + cyclic pyranopterin phosphate + H2O = molybdopterin + 2 [molybdopterin-synthase sulfur-carrier protein]-C-terminal Gly-Gly + 2 H(+) [RHEA:26333]
  Location: Cytoplasm
  Evidence for the pathway: by sequence model

Pathway: molybdopterin biosynthesis (cofactor biosynthesis) in Coccidioides immitis (strain RS) (Valley fever fungus).
